Reaction: (gibberellin-44),2-oxoglutarate:oxygen oxidoreductase
KEGG reaction R07184

[Equation]
Gibberellin A44 + 2-Oxoglutarate + Oxygen <=> Gibberellin A19 + Succinate + CO2

[Compounds]
Oxygen (C00007, O2)
CO2 (C00011, CO2)
2-Oxoglutarate (C00026, C5H6O5)
Succinate (C00042, C4H6O4)
Gibberellin A19 (C02034, C20H26O6)
Gibberellin A44 (C12308, C20H26O5)

[Substrate-product pairs]
Gibberellin A19 / Gibberellin A44 (RC01896)

[Enzymes]
gibberellin-44 dioxygenase (EC 1.14.11.12)

[Cross-references]
RHEA: 16036
